Arfgap1: innate immunity interactions
Curated in InnateDB. Organism: Mus musculus.

- Complex of 291 interactors (physical association; G3bp1 rna, Mug1 rna, Sepsecs rna, Kif24 rna, Rtn3 rna, Tmem210 rna, Bpifb5 rna, Bcas1 rna, Mamld1 rna, 4933411K16Rik rna, Mfge8 rna, Tead3 rna, Cope rna, P4htm rna, Dnttip1 rna, Rab11fip2 rna, Dnajc10 rna, Src rna, Fbxo28 rna, Fstl4 rna, Mrpl15 rna, Zc3h10 rna, Mob3b rna, Mt4 rna, Bdkrb1 rna, Hmox1 rna, 6030452D12Rik rna, Ubr3 rna, Ikbke rna, Ctnna1 rna, Dcaf7 rna, Kndc1 rna, Camk1g rna, Dcaf5 rna, Hira rna, Ranbp2 rna, Kpnb1 rna, Mink1 rna, BC025446 rna, 1700019G17Rik rna, Ddx17 rna, Taar9 rna, Pgf rna, Mapk8ip2 rna, Rps2 rna, Slc25a4 rna, Chid1 rna, Slc25a1 rna, Pycrl rna, Tmprss3 rna, Gm6460 rna, Draxin rna, Tnxb rna, Fus rna, Rangap1 rna, Stk17b rna, Gtpbp6 rna, Fgfr4 rna, Miox rna, 2310061C15Rik rna, Tnrc6c rna, Nlrc5 rna, Epn1 rna, Dlst rna, Neu1 rna, Asb13 rna, Rere rna, Luc7l2 rna, Srsf1 rna, Ccnc rna, Ebf4 rna, Chd4 rna, Mknk2 rna, Hadh rna, Scarf2 rna, 2310036O22Rik rna, Acsf2 rna, Cxcr4 rna, Ddi2 rna, Mtch2 rna, Zfp692 rna, Ifngr2 rna, March6 rna, Rundc3a rna, Snhg3 rna, Kpna2 rna, Sox15 rna, BC005537 rna, Hdac10 rna, Pcsk7 rna, Npm3 rna, Pfkl rna, Gabarap rna, Serpina10 rna, Ddx51 rna, Sdk2 rna, Csnk1g2 rna, Pi4ka rna, Rnf115 rna, Sumo3 rna, Gnpat rna, Masp2 rna, Tbrg4 rna, Vamp2 rna, Sdf2l1 rna, Alg9 rna, Cth rna, Parvg rna, Tssk5 rna, Sh3rf1 rna, Zranb2 rna, Sec24c rna, Recql5 rna, Psmd6 rna, Parl rna, Rsl24d1 rna, Rnf5 rna, Mdn1 rna, Rab4b rna, Rexo1 rna, Thumpd3 rna, Atp13a2 rna, Pou2af1 rna, Timm23 rna, Chd3 rna, Tmbim6 rna, Ifrd2 rna, Srsf5 rna, Gnas rna, Smg5 rna, Hnrnpab rna, Mal rna, Pex19 rna, Srpr rna, Rnf4 rna, Olfr1163 rna, Traf2 rna, Bap1 rna, Aspa rna, Shisa5 rna, Acaca rna, Ddx50 rna, Olfr684 rna, Rbx1 rna, Coq6 rna, Dtnb rna, Eif4g1 rna, Morc2a rna, Opn5 rna, Anapc2 rna, Lrrc33 rna, Rabggtb rna, Pdia6 rna, Tcf3 rna, Glt8d1 rna, Wdr61 rna, Inhbb rna, Adnp2 rna, Ilf3 rna, Ubp1 rna, Ranbp3 rna, R3hdm1 rna, Mcm7 rna, Xrn2 rna, Hiat1 rna, Mcm4 rna, Pa2g4 rna, P2rx4 rna, Dand5 rna, Slc29a1 rna, Elovl1 rna, Ccna2 rna, Rbm38 rna, Dtymk rna, Appbp2 rna, ORF61 rna, Mef2d rna, Mkrn1 rna, Tkt rna, Ddx49 rna, Dgkz rna, Amy1 rna, Nat10 rna, Ankzf1 rna, Cabin1 rna, Ptp4a2 rna, Lactb2 rna, Pml rna, Imp3 rna, Polr2d rna, Bst2 rna, Emd rna, 2010204K13Rik rna, D4Wsu53e rna, Lrrc71 rna, Rcl1 rna, Arhgap23 rna, Ahcy rna, Bhlhe40 rna, Cyb5r1 rna, Bag3 rna, Ivns1abp rna, Lphn1 rna, Ak2 rna, Spcs3 rna, Tug1 rna, Nedd8 rna, B4galt1 rna, Pitpnm2 rna, 2410001C21Rik rna, Actc1 rna, Rasal1 rna, Rnf123 rna, TDPOZ1 rna, 1300001I01Rik rna, Xrcc6bp1 rna, Rer1 rna, Cyb5b rna, Pcnp rna, Stmn1 rna, Nup62 rna, Gna11 rna, Ncapd2 rna, Dpp7 rna, Vipas39 rna, Arfgap1 rna, Cd72 rna, Mll2 rna, Klhdc2 rna, Mll3 rna, Rmnd1 rna, 2810008D09Rik rna, Wdr77 rna, Slc35c2 rna, Tlk2 rna, Pdcd6 rna, Irf3 rna, Rgl2 rna, Rrnad1 rna, Clk1 rna, BC005624 rna, Zcchc17 rna, Fermt3 rna, Dync1li1 rna, Ing4 rna, Ace rna, Mettl22 rna, Tef rna, Dnaja3 rna, Pafah1b3 rna, Pdcd11 rna, Atp2a1 rna, Sall1 rna, Ctsa rna, Atg4d rna, Rbm6 rna, Slc25a12 rna, Psmb7 rna, Dctn2 rna, Ino80 rna, Chtop rna, Fbxl3 rna, Bmi1 rna, Csnk1d rna, Arl1 rna, Clcn4-2 rna, Tuba3a rna, Oxct1 rna, Trim25 rna, Tbc1d23 rna, Pnp rna, Mbtd1 rna, Trim11 rna, Akt3 rna, Kif1c rna, Prpsap1 rna, Smap2 rna, Larp1 rna, Olfr456 rna, Supt4h1 rna, Spata2 rna, Uhrf1bp1l rna, Sae1 rna). rna immunoprecipitation, B cell, spleen, PMID 23553835